Regulon: T-box(Trp) regulon
Species: Lactobacillus casei ATCC 334
Database: RegPrecise 3
Biological process: Amino acid metabolism
Effector: Trp-tRNA
Regulator family: RF00230
Regulog: T-box(Trp) - Lactobacillaceae
Regulator type: RNA regulatory element
Size: 7 genes in 3 operons
Method: comparative genomics reconstruction; positions are relative to the first gene's start codon

Regulated operons:
Operon trpD-trpC-trpF-trpB-trpA
  Element: GAACAAACCGATGAT... at -468 (score 97.1)
  trpD (LSEI_0078): Anthranilate phosphoribosyltransferase (EC 2.4.2.18)
  trpC (LSEI_0077): Indole-3-glycerol phosphate synthase (EC 4.1.1.48)
  trpF (LSEI_0076): Phosphoribosylanthranilate isomerase (EC 5.3.1.24)
  trpB (LSEI_0075): Tryptophan synthase beta chain (EC 4.2.1.20)
  trpA (LSEI_0074): Tryptophan synthase alpha chain (EC 4.2.1.20)
Operon trpS
  Element: TATTCACACAAACGA... at -350 (score 72.8)
  trpS (LSEI_2624): Tryptophanyl-tRNA synthetase (EC 6.1.1.2) ## type 2
Operon oppA
  Element: ATGCAAACCTTTGAA... at -416 (score 89.9)
  oppA (LSEI_2797): Oligopeptide ABC transporter, periplasmic oligopeptide-binding protein OppA (TC 3.A.1.5.1)
